Curated chemical-gene interactions, Comparative Toxicogenomics Database
Organism: Homo sapiens

The compound results in increased expression of protein:
- AGT (PMID 19934029)

Interactions in context:
- the compound results in increased expression of and results in increased activity of REN protein (PMID 19934029)

Effects on cell and tissue processes:
- the compound affects cGMP metabolic process, in Plasma (PMID 19934029)
- [the compound affects cGMP metabolic process] which results in increased abundance of Cyclic GMP, in Plasma (PMID 19934029)

Compound: sacubitril and valsartan sodium hydrate drug combination (MeSH C549068)
